Candidate Homo sapiens genes, from OCR of the figure and alias matching: ATF6, MTOR, CASP3, BDNF
Candidate Mus musculus genes, from OCR of the figure and alias matching: Atf6, da, Mtor, Tiam1, Bdnf

Caption: Signaling pathways explored in the last 5 years are summarized. Signaling cascades of the Sig-1R fall into three categories: 1) the rapid action involving physical protein-protein interaction or signaling molecules (e.g., chaperone activation, Ca2+signaling, regulation of kinase activity or protein phosphorylation), 2) transcriptional regulation of gene expression downstream of the Sig-1R signaling (e.g., ROS-induced NFκB activation, CREB-induced transcription), 3) stress- or ligand-induced upregulation of Sig-1Rs. Overexpression or knockdown studies highlighted that the Sig-1R protein level per se, even in the absence of exogenous ligands, affects several cell death/survival signalings. It is not fully clarified how Sig-1Rs translocate from ER to plasmalemmal ER subdomains or to plasma membrane to physically associate with plasma membrane proteins such as ion channels and dopamine D1 receptors (see text “The unique subcellular localization of Sig-1Rs”). Note: data summarized are obtained from various cell types and brain regions. They are depicted together for simplicity. (+), pathways/molecules potentiated by Sig-1R expression or Sig-1R activation by agonists; (−), pathways/molecules inhibited by Sig-1R expression or Sig-1R activation by agonists. (-->), activatory pathway; (--I) inhibitory pathway.
Paper: Targeting ligand-operated chaperone sigma-1 receptors in the treatment of neuropsychiatric disorders. Hayashi Teruo, et al. Expert Opin Ther Targets. ;15(5):557-577. PMC3076924, F2
Pathway figure: Targeting ligand-operated chaperone sigma-1 receptors in the treatment of neuropsychiatric disorders
